# Transferred to 1.14.14.135
EC 1.14.13.85
Class: Oxidoreductases > Acting on paired donors, with incorporation or reduction of molecular oxygen > With NADH or NADPH as one donor, and incorporation of one atom of oxygen into the other donor

Comment
* Transferred entry: glyceollin synthase. Now EC 1.14.14.135, glyceollin synthase

History
* EC 1.14.13.85 created 2004, deleted 2018
